PHF21B (PHD finger protein 21B)
Homo sapiens, CollecTRI2

Regulator class: candidate transcription cofactor
Content: signed links from curated resources and from text mining of abstracts (ExTRI2); counts in brackets are statements of an increase or a decrease

Activated targets (1):
- CTNNB1 (catenin beta 1): ExTRI2; PMID 34433810

Repressed targets (2):
- SFRP2 (secreted frizzled related protein 2): ExTRI2 (0 up, 3 down); PMID 28645312
- SFRP1 (secreted frizzled related protein 1): ExTRI2 (0 up, 3 down); PMID 28645312
